IRF1: innate immunity interactions
Curated in InnateDB. Organism: Homo sapiens.

GATA3 physically associates with the IRF1 gene (physical association). chromatin immunoprecipitation assay, T-helper 1 cell, peripheral blood, PMID 23232398
GATA3 physically associates with the IRF1 gene (physical association). chromatin immunoprecipitation assay, T-helper 2 cell, peripheral blood, PMID 23232398
IRF1 physically associates with the IL4 promoter (physical association; IL4 DNA). chromatin immunoprecipitation assay, T cell, peripheral blood mononuclear cell, PMID 12479817
IRF1 physically associates with the IL4 promoter (physical association; IL4 DNA). electrophoretic mobility shift assay, T cell, peripheral blood mononuclear cell, PMID 12479817
TBX21 (T-bet) physically associates with the IRF1 gene (physical association). chromatin immunoprecipitation assay, T-helper 1 cell, peripheral blood, PMID 23232398